# geranyldiphosphate diphosphate-lyase (myrcene-forming)
KEGG reaction R02009

## Equation
Geranyl diphosphate <=> Myrcene + Diphosphate

## Compounds
Diphosphate (C00013, H4P2O7)
Geranyl diphosphate (C00341, C10H20O7P2)
Myrcene (C06074, C10H16)

## Substrate-product pairs
Geranyl diphosphate / Myrcene (RC00637)

## Pathways
Monoterpenoid biosynthesis (map00902)
Biosynthesis of secondary metabolites (map01110)

## Enzymes
myrcene synthase (EC 4.2.3.15)

## Orthologs
myrcene/ocimene synthase (K12467): Arabidopsis TPS10, AT3G25810
(-)-camphene/tricyclene/(4S)-limonene/myrcene synthase (TPS3, K21925)

## Comment
myrcene synthase

## Cross-references
RHEA: 16968

## References
Bohlmann J et al. Terpenoid secondary metabolism in Arabidopsis thaliana: cDNA cloning, characterization, and functional expression of a myrcene/(E)-beta-ocimene synthase. Arch Biochem Biophys 375:261-9 (2000) PMID:10700382
